Target: CD274
Organism: Homo sapiens
Identifier: Q9NZQ7
Protein name: Programmed cell death 1 ligand 1

Regulation collected from pathway and interaction resources:
- CD80 (T-lymphocyte activation antigen CD80) activates CD274 [Baccin2019, CellChatDB, CellPhoneDB, HINT, IntAct, KEGG, Lit-BM-17, Wojtowicz2020, connectomeDB2020; PMID 24819296, 17629517, 18585785, 18173375, 31757674, 20587542, 21982860, 23417675, 35379805, 31000591]
- JAK1 (Tyrosine-protein kinase JAK1) acts on CD274 [PhosphoSite, REACH, Sparser; PMID 31305264, 31668929, 32377193, 32620165, 32802517, 33298250, 33312953, 34088360, 34315872]
- PRKAA1 (5'-AMP-activated protein kinase catalytic subunit alpha-1) acts on CD274 [PhosphoSite, Sparser; PMID 30118680, 33879767, 32467592, 33114576, 33909988, 34088360]
- COPS5 (COP9 signalosome complex subunit 5) activates CD274 [BioGRID, HINT, SIGNOR; PMID 35114597, 31802034, 27866850]
- CMTM6 (CKLF-like MARVEL transmembrane domain-containing protein 6) activates CD274 [HINT, IntAct, SIGNOR; PMID 28813410, 28813417]
- GSK3B (Glycogen synthase kinase-3 beta) inhibits CD274 [PhosphoSite, SIGNOR, Sparser; PMID 27572267, 33879767]
- ARIH1 (E3 ubiquitin-protein ligase ARIH1) inhibits CD274 [SIGNOR; PMID 33879767]
- B3GNT3 (N-acetyllactosaminide beta-1,3-N-acetylglucosaminyltransferase 3) activates CD274 [SIGNOR; PMID 29438695]
- BTRC+CUL1+SKP1 complex inhibits CD274 [SIGNOR; PMID 27572267]
- CMTM4 (CKLF-like MARVEL transmembrane domain-containing protein 4) activates CD274 [SIGNOR; PMID 28813410]
- EPHA3 (Ephrin type-A receptor 3) acts on CD274 [Cellinker; PMID 32589946]
- FKBP5 (Peptidyl-prolyl cis-trans isomerase FKBP5) activates CD274 [SIGNOR; PMID 28978117]
- GSK3A (Glycogen synthase kinase-3 alpha) inhibits CD274 [PhosphoSite, SIGNOR, Sparser; PMID 33879767]
- ITCH (E3 ubiquitin-protein ligase Itchy homolog) inhibits CD274 [SIGNOR; PMID 35638972]
- NEK2 (Serine/threonine-protein kinase Nek2) activates CD274 [PhosphoSite, REACH, SIGNOR; PMID 34315872]
- SIGMAR1 (Sigma non-opioid intracellular receptor 1) activates CD274 [SIGNOR; PMID 29117944]
- SPOP (Speckle-type POZ protein) inhibits CD274 [SIGNOR; PMID 29160310]
- STT3A (Dolichyl-diphosphooligosaccharide--protein glycosyltransferase subunit STT3A) activates CD274 [SIGNOR; PMID 29765039]
- STT3B (Dolichyl-diphosphooligosaccharide--protein glycosyltransferase subunit STT3B) activates CD274 [SIGNOR; PMID 29765039]
- STUB1 (E3 ubiquitin-protein ligase CHIP) inhibits CD274 [SIGNOR; PMID 28813410]
- Signalling regulators without a cited paper, each activates CD274: IDO1, IFNG, NPM1 [Wang]; MBOAT7 [KEGG]
- STAT3 (Signal transducer and activator of transcription 3) induces transcription of CD274 [DoRothEA-A, ENCODE-proximal, ExTRI, HTRI, HTRIdb, KEGG, NTNU.Curated, SIGNOR, DoRothEA confidence A; PMID 19088198, 21268011, 27141364]
- HIF1A (Hypoxia-inducible factor 1-alpha) induces transcription of CD274 [KEGG, Pavlidis2021, SIGNOR; PMID 24778419, 27141364]
- AR (Androgen receptor) regulates transcription of CD274 [HTRIdb; PMID 20610535]
- FOXA1 (Hepatocyte nuclear factor 3-alpha) induces transcription of CD274 [ExTRI, NTNU.Curated; PMID 24531377]
- FOXP3 (Forkhead box protein P3) induces transcription of CD274 [SIGNOR; PMID 38339310]
- IRF1 (Interferon regulatory factor 1) induces transcription of CD274 [ARACNe-GTEx, ExTRI, HOCOMOCO, JASPAR, NTNU.Curated, ReMap, DoRothEA confidence B; PMID 16413538]
- KMT2C (Histone-lysine N-methyltransferase 2C) induces transcription of CD274 [SIGNOR; PMID 30385408]
- STAT1 (Signal transducer and activator of transcription 1-alpha/beta) induces transcription of CD274 [ARACNe-GTEx, GEREDB, KEGG, PAZAR, ReMap, DoRothEA confidence A; PMID 17363736]
- Transcription factors without a cited paper, each regulates transcription of CD274: NFKB1 [ARACNe-GTEx, HOCOMOCO, KEGG, DoRothEA confidence B]
- hsa-miR-124-3p targets the mRNA of CD274 [miRTarBase; PMID 24577056, 33821473]
- hsa-miR-34a targets the mRNA of CD274 [miRTarBase, ncRDeathDB; PMID 36352176, 25499621]
- hsa-miR-513a-5p targets the mRNA of CD274 [miRTarBase, miRecords, ncRDeathDB; PMID 19155478, 19916867]
- hsa-miR-570 targets the mRNA of CD274 [miRTarBase; PMID 22190470, 23430453]
- hsa-let-7d targets the mRNA of CD274 [miRTarBase; PMID 32746878]
- hsa-miR-138-5p targets the mRNA of CD274 [miRTarBase; PMID 27248318]
- hsa-miR-16 targets the mRNA of CD274 [miRTarBase; PMID 33330451]
- hsa-miR-214 targets the mRNA of CD274 [miRTarBase; PMID 24577056]
- hsa-miR-29c targets the mRNA of CD274 [miRTarBase; PMID 24577056]
- hsa-miR-326 targets the mRNA of CD274 [miRTarBase; PMID 24577056]
- hsa-miR-34a* targets the mRNA of CD274 [ncRDeathDB; PMID 25499621]
- hsa-miR-34b;hsa-miR-34b* targets the mRNA of CD274 [miRTarBase; PMID 24577056]
- hsa-miR-363-5p targets the mRNA of CD274 [miRTarBase; PMID 24577056]
- hsa-miR-377-3p targets the mRNA of CD274 [miRTarBase; PMID 32550825]
- hsa-miR-380-5p targets the mRNA of CD274 [miRTarBase; PMID 24577056]
- hsa-miR-513a-3p targets the mRNA of CD274 [ncRDeathDB; PMID 19916867]
- hsa-miR-513b-3p targets the mRNA of CD274 [ncRDeathDB; PMID 19916867]
- hsa-miR-513b-5p targets the mRNA of CD274 [ncRDeathDB; PMID 19916867]
- hsa-miR-593-3p targets the mRNA of CD274 [miRTarBase; PMID 24577056]
- hsa-miR-601 targets the mRNA of CD274 [miRTarBase; PMID 24577056]
- hsa-miR-665 targets the mRNA of CD274 [miRTarBase; PMID 24577056]
- hsa-miR-708 targets the mRNA of CD274 [miRTarBase; PMID 24577056]
- hsa-miR-885-3p targets the mRNA of CD274 [miRTarBase; PMID 24577056]
- hsa-miR-940 targets the mRNA of CD274 [miRTarBase; PMID 24577056]
- Small molecules without a cited paper, each acts on CD274: 135410875 [CancerDrugsDB]
- Phosphorylation at Tyr112 by JAK1 [PhosphoSite, REACH, Sparser; PMID 31668929, 32377193, 32620165, 32802517, 33298250, 33312953, 34088360, 34315872]
- Phosphorylation at Thr180 by GSK3B [PhosphoSite, SIGNOR, Sparser; PMID 33879767, 27572267]
- Phosphorylation at Ser184 by GSK3B [PhosphoSite, SIGNOR, Sparser; PMID 33879767, 27572267]
- Glycosylation at Asn192 by B3GNT3 [SIGNOR; PMID 29438695]
- Phosphorylation at Thr194 by NEK2 [PhosphoSite, REACH, SIGNOR; PMID 34315872]
- Phosphorylation at Ser195 by PRKAA1 [PhosphoSite, Sparser; PMID 30118680, 32467592, 34088360]
- Glycosylation at Asn200 by B3GNT3 [SIGNOR; PMID 29438695]
- Phosphorylation at Thr210 by NEK2 [PhosphoSite, REACH, SIGNOR; PMID 34315872]
- Phosphorylation at Ser279 by GSK3A [PhosphoSite, SIGNOR, Sparser; PMID 33879767]
- Phosphorylation at Ser283 by GSK3A [PhosphoSite, Sparser; PMID 33879767]; PRKAA1 [PhosphoSite, Sparser; PMID 33909988]; PRKAA2 [PhosphoSite]
- Binding partners, no direction known: FOS [KEGG]; NFATC1 [KEGG]; SETD2 [KEGG]

Intercellular roles and location: adhesion, cell adhesion, cell surface, cell surface ligand, extracellular, intracellular, ligand, plasma membrane, plasma membrane transmembrane, secreted, transmembrane
SIGNOR pathways: Chemokines PDAC; Mitochondrial dynamics in T cell exhaustion